N-acetylserotonin
Homo sapiens, Comparative Toxicogenomics Database, MeSH C006389

Interactions in context:
- N-acetylserotonin inhibits the reaction [cyfluthrin results in decreased activity of CAT protein] (PMID 19961921)
- methyl 2-(2-acetoxy-6,7-dihydrothieno(3,2-c)pyridin-5(4H)-yl)-2-(2-chlorophenyl)acetate inhibits the reaction [UGT1A6 protein results in increased glucuronidation of N-acetylserotonin] (PMID 34910929)
- UGT1A6 protein results in increased glucuronidation of N-acetylserotonin (PMID 34910929)

Effects on cell and tissue processes:
- N-acetylserotonin inhibits the reaction [Hydrogen Peroxide results in increased cell death], in Sympathetic Nervous System, Cell Line, Tumor (PMID 9551854)
- [bisphenol F affects metabolic process] which affects the abundance of N-acetylserotonin, in Colon (PMID 34774955)
- N-acetylserotonin inhibits the reaction [Hydrogen Peroxide results in increased response to oxidative stress], in Erythrocytes (PMID 9626573)
- [[Omeprazole results in increased susceptibility to Cisplatin] which affects serotonin metabolic process] which affects the abundance of N-acetylserotonin, in A549 Cells (PMID 35447140)
